Spermidine biosynthesis in Lachnospira eligens (strain ATCC 27750 / DSM 3376 / VPI C15-48 / C15-B4) (Eubacterium eligens)

Class: Amine and polyamine biosynthesis

Sub-pathway: spermidine from putrescine
Step 1 of 1: Polyamine aminopropyltransferase, gene speE (EUBELI_01425), UniProt C4Z1Q7, EC 2.5.1.16
  S-adenosyl 3-(methylsulfanyl)propylamine + putrescine = S-methyl-5'-thioadenosine + spermidine + H(+) [RHEA:12721]
  Location: Cytoplasm
  Evidence for the pathway: by sequence model
